Curated chemical-gene interactions, Comparative Toxicogenomics Database
Organism: Mus musculus

Interactions in context:
- APCS protein binds to the compound (PMID 21731756)
- Cathelicidins inhibits the reaction [[the compound co-treated with Lipopolysaccharides] results in increased expression of CCL2 mRNA] (PMID 21731756)
- [the compound co-treated with Lipopolysaccharides] results in increased expression of CCL2 mRNA (PMID 21731756)
- Cathelicidins inhibits the reaction [[the compound co-treated with Lipopolysaccharides] results in increased expression of CCL3 mRNA] (PMID 21731756)
- [the compound co-treated with Lipopolysaccharides] results in increased expression of CCL3 mRNA (PMID 21731756)
- Cathelicidins inhibits the reaction [[the compound co-treated with Lipopolysaccharides] results in increased expression of CCL5 mRNA] (PMID 21731756)
- [the compound co-treated with Lipopolysaccharides] results in increased expression of CCL5 mRNA (PMID 21731756)
- Cathelicidins inhibits the reaction [[the compound co-treated with Lipopolysaccharides] results in increased expression of CXCL1 mRNA] (PMID 21731756)
- [the compound co-treated with Lipopolysaccharides] results in increased expression of CXCL1 mRNA (PMID 21731756)
- Cathelicidins inhibits the reaction [[the compound co-treated with Lipopolysaccharides] results in increased expression of CXCL2 mRNA] (PMID 21731756)
- [the compound co-treated with Lipopolysaccharides] results in increased expression of CXCL2 mRNA (PMID 21731756)
- Dexamethasone inhibits the reaction [[the compound co-treated with Lipopolysaccharides] results in increased expression of F3 mRNA] (PMID 21731756)
- [the compound co-treated with Lipopolysaccharides] results in increased expression of F3 mRNA (PMID 21731756)
- Cathelicidins inhibits the reaction [[the compound co-treated with Lipopolysaccharides] results in increased expression of IL6 mRNA] (PMID 21731756)
- Cathelicidins inhibits the reaction [[the compound co-treated with Lipopolysaccharides] results in increased secretion of IL6 protein] (PMID 21731756)
- Dexamethasone inhibits the reaction [[the compound co-treated with Lipopolysaccharides] results in increased secretion of IL6 protein] (PMID 21731756)
- [the compound co-treated with Lipopolysaccharides] results in increased expression of IL6 mRNA (PMID 21731756)
- [the compound co-treated with Lipopolysaccharides] results in increased secretion of IL6 protein (PMID 21731756)
- Cathelicidins inhibits the reaction [[the compound co-treated with Lipopolysaccharides] results in increased expression of SERPINE1 mRNA] (PMID 21731756)
- Dexamethasone inhibits the reaction [[the compound co-treated with Lipopolysaccharides] results in increased expression of SERPINE1 mRNA] (PMID 21731756)
- [the compound co-treated with Lipopolysaccharides] results in increased expression of SERPINE1 mRNA (PMID 21731756)
- Cathelicidins inhibits the reaction [[the compound co-treated with Lipopolysaccharides] results in increased expression of TNF mRNA] (PMID 21731756)
- Dexamethasone inhibits the reaction [[the compound co-treated with Lipopolysaccharides] results in increased expression of TNF mRNA] (PMID 21731756)
- [the compound co-treated with Lipopolysaccharides] results in increased expression of TNF mRNA (PMID 21731756)
- Cathelicidins inhibits the reaction [[the compound co-treated with Lipopolysaccharides] results in increased expression of VCAM1 mRNA] (PMID 21731756)
- [the compound co-treated with Lipopolysaccharides] results in increased expression of VCAM1 mRNA (PMID 21731756)

Compound: Shiga Toxin 2 (MeSH D022641)
